A biochemical reaction

[Equation]
(9Z,12Z,15Z,18Z)-Tetracosatetraenoyl-CoA + 2 Ferrocytochrome b5 + Oxygen + 2 H+ <=> (6Z,9Z,12Z,15Z,18Z)-Tetracosapentaenoyl-CoA + 2 Ferricytochrome b5 + 2 H2O

[Compounds]
  H2O (C00001, H2O)
  Oxygen (C00007, O2)
  H+ (C00080, H)
  Ferricytochrome b5 (C00996)
  Ferrocytochrome b5 (C00999)
  (9Z,12Z,15Z,18Z)-Tetracosatetraenoyl-CoA (C16171, C45H74N7O17P3S)
  (6Z,9Z,12Z,15Z,18Z)-Tetracosapentaenoyl-CoA (C16172, C45H72N7O17P3S)

[Substrate-product pairs]
  (9Z,12Z,15Z,18Z)-Tetracosatetraenoyl-CoA / (6Z,9Z,12Z,15Z,18Z)-Tetracosapentaenoyl-CoA (RC00917)

[Pathways]
  Biosynthesis of unsaturated fatty acids (map01040)
  Fatty acid metabolism (map01212)

This reaction is (9Z,12Z,15Z,18Z)-tetracosatetraenoyl-CoA,ferrocytochrome-b5:oxygen oxidoreductase (6,7 cis-dehydrogenating).
KEGG reaction R11111

[Enzymes]
  1.14.99.26 2-hydroxypyridine 5-monooxygenase (EC 1.14.19.3)

[Orthologs]
  acyl-CoA 6-desaturase (Delta-6 desaturase) (FADS2, K10226): human FADS2
